S-adenosyl-L-methionine biosynthesis in Geobacillus kaustophilus (strain HTA426)

Class: Amino-acid biosynthesis

Sub-pathway: S-adenosyl-L-methionine from L-methionine
Step 1 of 1: S-adenosylmethionine synthase, gene metK (GK2849), UniProt Q5KW02, EC 2.5.1.6
  L-methionine + ATP + H2O = S-adenosyl-L-methionine + phosphate + diphosphate [RHEA:21080]
  Cofactors: Mg(2+), K(+)
  Location: Cytoplasm
  Function: Catalyzes the formation of S-adenosylmethionine (AdoMet) from methionine and ATP. The overall synthetic reaction is composed of two sequential steps, AdoMet formation and the subsequent tripolyphosphate hydrolysis which occurs prior to release of AdoMet from the enzyme.
  Evidence for the pathway: by sequence model
